# Nicotinate D-ribonucleoside
KEGG compound C05841
Also called: beta-D-Ribosylnicotinate

## Properties
- Formula: C11H14NO6
- Exact mass: 256.0821
- Mol weight: 256.23

## Reactions
- Nicotinate D-ribonucleoside + Orthophosphate <=> Nicotinate + alpha-D-Ribose 1-phosphate + H+ (R02295, EC 2.4.2.1)
- Nicotinate D-ribonucleotide + H2O <=> Nicotinate D-ribonucleoside + Orthophosphate (R03346, EC 3.1.3.5, 3.1.3.-)
- Nicotinate D-ribonucleotide + ADP <=> Nicotinate D-ribonucleoside + ATP (R03347, EC 2.7.1.173)
- Nicotinate D-ribonucleoside + H2O <=> Nicotinate + D-Ribose (R10046, EC 3.2.2.3)

## Pathways
- Nicotinate and nicotinamide metabolism (map00760)
- Metabolic pathways (map01100)

## Classification
- Glycosides > N-glycosides

## Cross-references
- PubChem: 8134
- ChEBI: 27748
- J-GLOBAL: J2.759.974E
